Automatic matches of the figure's words to Homo sapiens gene names (unchecked): SGCB, GSTM1, NT5C2, PDE2A, PDE6B, PDE8B, PDE1C, PDE6A, PDE6C, PDE7A, PDE8A, PDE9A, PDE1B, PDE11A, PDE1A, PDE4C, PDE4D, PDE3A, PDE4B, PDE10A, PDE7B, PDE3B, PDE4A

Caption: . Schema of the nitric oxide-soluble guanylate cyclase-cyclic guanosine monophosphate-protein kinases I signaling pathway in the treatment of sickle cell anemia vasculopathies. NO: Nitric oxide, sGC: soluble guanylate cyclase, cGMP: cyclic guanosine monophosphate, cGKI: protein kinases.
Paper: Cyclic Guanosine Monophosphate-Dependent Protein Kinase I Stimulators and Activators Are Therapeutic Alternatives for Sickle Cell Disease. Mohankrishna Ghanta, et al. Turk J Haematol. 2018 Mar;35(1):77-78. PMC5843781, Figure 1
Pathway figure: NO: Nitric oxide, sGC: soluble guanylate cyclase, cGMP: cyclic guanosine monophosphate, cGKI: protein kinases
